EC 2.6.1.111: 3-aminobutanoyl-CoA transaminase

Reaction catalysed:
- (3S)-3-aminobutanoyl-CoA + 2-oxoglutarate = acetoacetyl-CoA + L-glutamate
Other names: acyl-CoA beta-transaminase
Comments:
- The enzyme, found in bacteria, is part of a L-lysine degradation pathway.
- The enzyme is also active with other beta-amino compounds such as 3-amino-5-methylhexanoyl-CoA and 3-amino-3-phenylpropanoyl-CoA.
Class: Transferases (EC 2.-.-.-) > Transferring nitrogenous groups (EC 2.6.-.-) > Transaminases (EC 2.6.1.-)
Rhea reactions: (3S)-3-aminobutanoyl-CoA + 2-oxoglutarate = acetoacetyl-CoA + L-glutamate (RHEA:50936)
Cofactors recorded on its proteins: pyridoxal 5'-phosphate (1)
Pathways recorded on its proteins:
- Amino-acid degradation; L-lysine degradation via acetate pathway (1)

Swiss-Prot proteins (1 in 1 organisms):
- Cloacimonas acidaminovorans (strain Evry): kat (B0VH76)
